Implications of Sphingolipid Metabolites in Kidney Diseases
Implications of Sphingolipid Metabolites in Kidney Diseases. Shamroop kumar Mallela, et al. Int J Mol Sci. 2022 Apr;23(8):4244. PMC9025012, F2

Sphingolipid pathway. The de novo sphingolipid metabolic pathway commences by the condensation of L-serine and palmitoyl-CoA to form 3-ketosphinganine, which ultimately is converted to ceramides by the action of KDSR, CerS and DES, respectively. Ceramides can also be synthesized from sphingomyelin by SMS, from glucosylceramide by GluCs and from galactosylceramide by GalCS. Ceramides can be phosphorylated to ceramide-1-phosphate by CERK and SMPDL3b can dephosphorylate ceramide-1-phosphate to ceramide. Ceramides can be deacylated to sphingosine by Cdases and sphingosine can be phosphorylated to form sphingosine-1-phosphate by SPHK. Sphingosine-1-phosphate can finally be broken down to hexadecanol and ethanolamine. SPT, serine palmitoyl transferase; KDSR, 3-ketosphinganine reductase; CerS, ceramide synthtase; DES, dihydroceramide desaturase; SMS, sphingomyelin synthetase, SMase, sphingomyelinase; CERK, ceramide kinase; SMPDL3b, Sphingomyelin Phosphodiesterase Acid Like 3b; CDase, ceramidase; SPHK, spingosine kinase; S1PP, spingosine-1-phosphate phosphatase; GluCS, glycosylceramide synthase; GalCS, galactosylceramide synthase; GluCDase, glycosylceramidase; GalCDase, galactosylceramidase; LacCs, lactosylceramide synthase; Β-GCDase, β-galactosidase; GaNeu, Ganglioside neuraminidase.

Text mining of the figure suggests these Homo sapiens genes: SMS, CERK, SMPDL3B, KDSR, DES, SGPL1
Text mining of the figure suggests these Mus musculus genes: Sms, Cerk, Smpdl3b, Spt, Kdsr, Des, Sgpl1
